MNXR160724: Phosphatidyl inositol 4-phosphate5-kinase(C16:0,C18:1)

Reaction: Phosphatidyl inositol4,5-bisphosphate(plasmodium,C16:0,C18:1) (MNXM1093662) + ADP (MNXM40333) = 1-Phosphatidyl-1D-myo-inositol4-phosphate(plasmodium,C16:0,C18:1) (MNXM1093680) + ATP (MNXM3)
Not balanced or not checked.

The same reaction in each source database:
- BiGG PI4P5K_16_0_18_5 (Phosphatidyl inositol 4-phosphate5-kinase(C16:0,C18:1)): ADP C10H12N5O10P2 + H+ + Phosphatidyl inositol4,5-bisphosphate(plasmodium,C16:0,C18:1) = ATP C10H12N5O13P3 + 1-Phosphatidyl-1D-myo-inositol4-phosphate(plasmodium,C16:0,C18:1)
